Reaction: ATP + Pre-putrebactin <=> AMP + Diphosphate + Putrebactin
KEGG reaction R13316

Equation
ATP + Pre-putrebactin <=> AMP + Diphosphate + Putrebactin

Compounds
- ATP (C00002, C10H16N5O13P3)
- Diphosphate (C00013, H4P2O7)
- AMP (C00020, C10H14N5O7P)
- Pre-putrebactin (C22912, C16H30N4O7)
- Putrebactin (C22913, C16H28N4O6)

Enzymes
- putrebactin synthase (EC 6.3.2.63)

Comment
- the second step of two-step reaction (see R13317, R13315+R13316)
